Lipopolysaccharide Biosynthesis Recycling in Escherichia coli O26:H11 str. 11368
Subsystem of iECO26_1355, a genome-scale metabolic model of Escherichia coli O26:H11 str. 11368. It holds 2 reactions and 6 genes.

1. Phosphoethanolamine lipid IVa transport via vector periplasm to extracellular
   Periplasmic lipid A binding protein + 1' Phosphoethanolamin lipidIVa → 1' Phosphoethanolamin lipidIVa  (periplasm)
   Genes: (lptB and lptF and lptG) or (lptB and lptF and lptG and lptC)
   MetaNetX MNXR138264

2. Phosphoethanolamine lipid IVa transport via vector periplasm to extracellular
   1' Phosphoethanolamin lipidIVa [periplasm] → Periplasmic lipid A binding protein [periplasm] + 1' Phosphoethanolamin lipidIVa [extracellular space]
   Genes: imp and rlpB
   MetaNetX MNXR138265

Genes: lptB, lptF, lptG, lptC, imp, rlpB